carboxyphosphate + NH4(+) = carbamate + phosphate + 2 H(+)
Rhea reaction RHEA:46748

Participants:
- carboxyphosphate [carboxyphosphate(2−)]: CHEBI:86994; formula CHO6P, charge -2; SMILES O=C([O-])OP(=O)([O-])O
- NH4(+) [ammonium]: CHEBI:28938; formula H4N, charge 1; SMILES [NH4+]
- carbamate: CHEBI:13941; formula CH2NO2, charge -1; SMILES NC(=O)[O-]
- phosphate [hydrogenphosphate]: CHEBI:43474; formula HO4P, charge -2; SMILES O=P([O-])([O-])O
- 2 x H(+) [hydron]: CHEBI:15378; formula H, charge 1; SMILES [H+]
Reaction SMILES (left to right): O=C([O-])OP(=O)([O-])O.[H][N+]([H])([H])[H]>>NC(=O)[O-].O=P([O-])([O-])O.[H+].[H+]
Status: approved, chemically balanced.
Cross-references: EcoCyc RXN-16910; MetaCyc RXN-16910; KEGG R10949
Comment: RHEA:46748 part of RHEA:18029 RHEA:46748 part of RHEA:18633

Literature: PMID:10387030, PMID:13563449, PMID:9914247, PMID:9818189, PMID:19754428, PMID:13790558, PMID:12130656, PMID:26151989, PMID:14213379, PMID:6249820
